CD9: pathway-derived functional interactions
Reactome functional interaction network. Organism: Homo sapiens.

- CD9 is acted on by [activation] HSP90AA1, HSP90AB1, TXNRD1.
- CD9 is acted on by [expression control] EGR1, SP1.
- CD9 is functionally linked, without direction, to [same complex, shared input] HBEGF, ITGA6, ITGB1, IZUMO1.